T-box(Trp) regulon
Lactobacillus salivarius subsp. salivarius UCC118, RegPrecise 3

Biological process: Amino acid metabolism
Effector: Trp-tRNA
Regulator family: RF00230
Regulog: T-box(Trp) - Lactobacillaceae
Regulator type: RNA regulatory element
Size: 1 genes in 1 operons
Method: comparative genomics reconstruction; positions are relative to the first gene's start codon

Regulated operons:
Operon trpS
  Element: AATCTTCGTTGAACA... at -206 (score 65.5)
  trpS (LSL_0218): Tryptophanyl-tRNA synthetase (EC 6.1.1.2) ## type 2
